Reaction: UTP (MNXM1101474) + AMP (MNXM728294) = UDP (MNXM1102128) + ADP (MNXM40333)
Mass and charge balanced.

The same reaction in each source database:
- KEGG: UTP + AMP <=> UDP + ADP
- ModelSEED: AMP + UTP + H+ = ADP + UDP
- VMH: UTP + AMP => ADP + UDP

Names: uridine triphosphate:AMP phosphotransferase; UTP:AMP phosphotransferase; Uridine triphosphate:AMP phosphotransferase; R00157; nucleoside-triphosphate--adenylate kinase
EC numbers: 2.7.4.10 (nucleoside-triphosphate--adenylate kinase)
Source identifiers: KEGG R00157, ModelSEED rxn00118, VMH UTPATPT
MetaNetX MNXR106413
